Signaling by the TNFR superfamily in B-cell biology and disease
Signaling by the TNFR superfamily in B-cell biology and disease. Robert C. Rickert, et al. Immunol Rev. ;244(1):115-133. PMC3202302, F5

Both BAFF-R and CD40 signaling utilize TRAF molecules to promote activation of NFκB. In the case of BAFF-R, direct binding of TRAF3 initiates a cascade resulting in release of NIK and downstream activation of non-canonical NFκB. In this regard, recruitment of a complex containing TRAF3- TRAF2-cIAP1/2-NIK leads to TRAF3 degradation via TRAF2-activated cIAP1/2. Alternatively, NIK can be released from the TRAF3-TRAF2-cIAP1/2-NIK complex via displacement of cAP1/2 and NIK from TRAF2 and TRAF3 which are then degraded. NIK then functions to activate IKK2 resulting in non-canonical NFκB signaling. Upon CD40L engagement of CD40, TRAF2 activation of cIAP can not only lead to activation of NIK but also of MEKK, promoting downstream MAPK signaling. In addition, TRAF6 recruitment results in the activation of the TAB1-TAK complex, which is also responsible for activation of the canonical NFκB pathway.

Candidate Homo sapiens genes, from OCR of the figure and alias matching: CD40, TRAF2, TRAF6, TRAF3
